Target: IL6ST+OSMR
Organism: Homo sapiens
Identifier: complex of P40189_Q99650

Regulation collected from pathway and interaction resources:
1. OSM (Oncostatin-M) activates IL6ST+OSMR [CellChatDB, CellPhoneDB, DLRP, HPMR, ICELLNET, KEGG-MEDICUS; PMID 10854424, 10997905, 16051226, 25054142, 8999038, 9143707]
2. Signalling regulators without a cited paper, each activates IL6ST+OSMR: CLCF1, CNTF, CTF1, IL11, IL13, IL27, IL31, IL6, LIF [KEGG-MEDICUS]

Intercellular roles and location: adhesion, cell adhesion, cell surface, extracellular, plasma membrane, plasma membrane transmembrane, receptor, transmembrane